MNXR112729: CMP-N-acetylneuraminate:beta-D-galactosyl-(1->4)-N-acetyl-beta-D-glucosamine alpha-(2->6)-N-acetylneuraminyltransferase

Reaction: CMP + G10982 = CMP-N-acetylneuraminate + G13054
Not balanced or not checked.
Compounds:
- CMP (MNXM1103302; chebi:60377), C9H12N3O8P, charge -2, SMILES NC1=NC(=O)N([C@@H]2O[C@H](COP(=O)([O-])[O-])[C@@H](O)[C@H]2O)C=C1
- G10982 (MNXM13330; keggG:G10982)
- CMP-N-acetylneuraminate (MNXM728327; keggG:G10616)
- G13054 (MNXM7897; keggG:G13054)
EC numbers: 2.4.3.1 (beta-galactoside alpha-(2,6)-sialyltransferase)

The same reaction in each source database:
- KEGG R09298 (CMP-N-acetylneuraminate:beta-D-galactosyl-(1->4)-N-acetyl-beta-D-glucosamine alpha-(2->6)-N-acetylneuraminyltransferase): CMP-N-acetylneuraminate + G13054 <=> CMP + G10982
